Microbial Induction of Inflammatory Bowel Disease Associated Gene TL1A (TNFSF15) in Antigen Presenting Cells
Microbial Induction of Inflammatory Bowel Disease Associated Gene TL1A (TNFSF15) in Antigen Presenting Cells. David Q. Shih, et al. Eur J Immunol. ;39(11):3239-3250. PMC2839414, F7

Either bacteria (1) or ligands for TLR 1, 2, 4, 6, and 9 receptors (2) are sensed by APC and activate a signaling pathway (3) that leads to the activation of the transcription factor NF-κB and p38 MAPK (4) to mediate the production of TL1A by APCs (5). The production of TL1A by APC then signals to CD4+ T cells to enhance IFN-γ expression and possibly other cytokines that augment Th1 immune response (6) in addition to its other known effect on Th2 and Th17 response.
